tryptophan 2,3-dioxygenase
KEGG ortholog K00453
Symbol: TDO2, kynA
EC: 1.13.11.11

Reactions catalysed:
* L-Tryptophan + Oxygen <=> L-Formylkynurenine (R00678)

Pathways:
* Tryptophan metabolism (map00380)
* Metabolic pathways (map01100)
* Biosynthesis of cofactors (map01240)

Modules:
* Tryptophan metabolism, tryptophan => kynurenine => 2-aminomuconate (M00038)
* NAD biosynthesis, tryptophan => quinolinate => NAD (M00912)

Diseases:
* Hypertryptophanemia (H02545)

Functional classification:
* Enzymes > 1. Oxidoreductases > 1.13  Acting on single donors with incorporation of molecular oxygen (oxygenases) > 1.13.11  With incorporation of two atoms of oxygen > 1.13.11.11  tryptophan 2,3-dioxygenase

Genes in model organisms:
* Homo sapiens (human): TDO2
* Mus musculus (house mouse): Tdo2
* Drosophila melanogaster (fruit fly): v
* Caenorhabditis elegans (nematode): tdo-2
* Rattus norvegicus (rat): Tdo2
* Danio rerio (zebrafish): tdo2a, tdo2b
* Pseudomonas aeruginosa PAO1: kynA

Cross-references:
* COG: COG3483
* GO: 0004833

References:
* Maezono K et al. Deduced primary structure of rat tryptophan-2,3-dioxygenase. Biochem Biophys Res Commun 170:176-81 (1990) PMID:2372286
